Targeted therapy and emerging therapeutic approaches based on the pathogenesis of vitiligo
recent advances in the pathogenesis of vitiligo and the application of novel drug delivery systems in its treatment. Junjie Wang, et al. Int J Pharm X. 2025 Dec;10(NA). PMC12481081, F3

Targeted therapy and emerging therapeutic approaches based on the pathogenesis of vitiligo. (1) Modified HSP70i plasmid DNA tolerizes local DCs；(2) Modified α- melanocyte stimulation hormone and derivative peptides (afamelanotide) promote differentiation of melanocyte stem cells and melanin production. (3)Phototherapy induces repigmentation by inhibiting local T lymphocyte function and stimulating melanocyte proliferation and migration. (4)Protecting melanocytes from oxidative stress damage by targeting signaling pathways such as NRF2/ARE, PI3K/Akt, and Wnt/β-catenin. (5)JAK enzyme inhibitors block the IFN-γ-JAK-STAT pathway and the production of CXCL9 and CXCL10; small interfering RNA (siRNA) regulates the transduction of JAK1-dependent inflammatory signals. (6)Rapamycin induces the expansion and skin migration of Treg cells, and CAR-Treg cells suppressCD8+ T cell proliferation. (7)IL-2 mutein preferentially promotes Treg activity. (8)Phosphodiesterase-4 (PDE4) inhibitors suppress the expression of pro-inflammatory cytokines, the accumulation, and activation of tissue-resident memory T cells in the epidermis. (9)Inhibiting IL-15 to eliminate melanocyte-specific tissue-resident memory T cells, reducing TRM-mediated melanocyte destruction, and preventing recurrence. (10)Targeting the IFN-γ-CXCL9/10-CXCR3 axis can inhibit CD8+ T cell recruitment and promote melanogenesis. (11)Melanocyte transplantation combined with human dermal mesenchymal stem cells inhibits IL-13 secretion by CD8+ T lymphocytes. (12)Topical corticosteroids provide general anti-inflammatory activity, while calcineurin inhibitors can restrict CD8+ T cell activation. (Prepared by the authors using https://www.biorender.com)

Automatic matches of the figure's words to Homo sapiens gene names (unchecked): CD80, CD83, CD86
